Organism: Bradyrhizobium sp. (strain BTAi1 / ATCC BAA-1182)

Sub-pathway: malonyl-CoA from acetyl-CoA
Step 1 of 1: Acetyl-coenzyme A carboxylase carboxyl transferase subunit alpha, gene accA (BBta_7576), UniProt A5ETC9, EC 2.1.3.15
  N(6)-carboxybiotinyl-L-lysyl-[protein] + acetyl-CoA = N(6)-biotinyl-L-lysyl-[protein] + malonyl-CoA [RHEA:54728]
  Location: Cytoplasm
  Evidence for the pathway: by sequence model
Step 1 of 1: Acetyl-coenzyme A carboxylase carboxyl transferase subunit beta, gene accD (BBta_0095), UniProt A5E8A2, EC 2.1.3.15
  N(6)-carboxybiotinyl-L-lysyl-[protein] + acetyl-CoA = N(6)-biotinyl-L-lysyl-[protein] + malonyl-CoA [RHEA:54728]
  Location: Cytoplasm
  Evidence for the pathway: by sequence model

Pathway: malonyl-CoA biosynthesis (lipid metabolism) in Bradyrhizobium sp. (strain BTAi1 / ATCC BAA-1182).
